Map4k1 (mitogen-activated protein kinase kinase kinase kinase 1)
Mus musculus, PhosphoSitePlus kinase-substrate dataset

Notation: residue and position, then seven residues on each side, with modifiable residues in lower case

Substrates (3):
- Blnk (B cell linker): T152 AKARLAStLPAPNsL (in vivo, human kinase)
- Grap2 (GRB2-related adaptor protein 2): T254 TLMHRRHtDPVQLQA (in vivo, human kinase)
- Lcp2 (lymphocyte cytosolic protein 2): S376 IGFQQSAsLPPYFSQ (in vivo, human kinase)
